Acetylcholine Neurotransmitter Release Cycle

Organism: Homo sapiens
Source: Reactome R-HSA-264642; GO: neurotransmitter transport (GO:0006836)

Parent pathway: Neurotransmitter release cycle

Acetylcholine neurotransmitter release cycle involves synthesis of acetylecholine, loading of synaptic vesicles, docking and priming of the acetyl choline loaded synaptic vesicles and then release of acetylcholine. This cycle occurs in neurons of central nervous system (CNS), peripheral, autonomic and somatic nervous system. In the CNS, the acetylcholine is released by the presynaptic neurons into the synaptic cleft where the released acetylcholine is accessible to acetylcholine receptors located on the postsynaptic neurons.
Evidence (PubMed): 18029057

Steps in order:

Reaction 1: Sodium- and chloride-dependent choline transport by CHT
The human SLC5A7 gene encodes a sodium- and chloride-dependent, high affinity choline transporter, CHT (Apparsundaram et al. 2000). CHT transports choline (Cho) from the extracellular space into neuronal cells and is dependent on Na+ and Cl- ions for transport (Okuda & Haga 2000). Choline uptake is the rate-limiting step in acetylcholine synthesis.
Cho [extracellular region] + Na+ [extracellular region] + Cl- [extracellular region] -> Na+ [cytosol] + Cho [cytosol] + Cl- [cytosol]
Catalyst: SLC5A7 [plasma membrane], choline transmembrane transporter activity
Where:
  Cho = choline
Evidence (PubMed): 11027560, 11068039
Next: step 2

Reaction 2: Synthesis of o-acetylcholine
In the cytosol, choline O-acetyltransferase (CHAT) acetylates choline (Cho) to produce acetylcholine (AcCho) (Toussaint 1992).
AcCho is synthesised in the cytoplasm of cholinergic neurons from acetyl-CoA and Cho by CHAT enzyme.
Ac-CoA + Cho -> CoA-SH + AcCho
Compartment: cytosol
Catalyst: CHAT, choline O-acetyltransferase activity (EC 2.3.1.6)
Where:
  Ac-CoA = acetyl-CoA(4-)
  CoA-SH = coenzyme A(4-)
  AcCho = acetylcholine
Evidence (PubMed): 1339386
Follows, from another pathway: CTL1-5 can mediate the uptake of choline (in SLC-mediated bile acid transport); PC is hydrolyzed to PA and choline by PLD1/2 (in Synthesis of PA); PCho is dephosphorylated to Cho by PHOSPHO1 (in Synthesis of PC); GPCho is hydrolyzed to Cho and G3P by GPCPD1 (in Hydrolysis of LPC)
Next: step 4

Reaction 3: Re-acidification of acetylcholine transport vesicles
The proton gradient for the acetylcholine uptake is provided by vH+ type ATPase pump located in the synaptic vesicle membrane.
H+ [cytosol] + ATP [cytosol] -> ADP [cytosol] + H+ [clathrin-sculpted acetylcholine transport vesicle lumen]
Evidence (PubMed): 7401925
Next: step 4

Reaction 4: Loading of acetylcholine in synaptic vesicles
Acetylcholine is actively transported from the cytosol to the lumen of the synaptic vesicle by vesicular acetylcholine transporter. Two protons are exchanged for 1 molecule of acetylcholine. The vesicular acetylcholine transporter is located in the membrane of the synaptic vesicle.
2 H+ [clathrin-sculpted acetylcholine transport vesicle lumen] + AcCho [cytosol] + synaptic vesicle [cytosol] -> Acetylcholine Loaded Synaptic Vesicle [cytosol] + 2 H+ [cytosol]
Catalyst: SLC18A3 [clathrin-sculpted acetylcholine transport vesicle membrane], acetylcholine transmembrane transporter activity
Where:
  synaptic vesicle = complex of SLC18A3, SYT1, VAMP2, Rab3A
  Acetylcholine Loaded Synaptic Vesicle = complex of acetylcholine, SYT1, SLC18A3, VAMP2, Rab3A
Evidence (PubMed): 8071310
Next: step 5

Reaction 5: Acetylcholine synaptic vesicle docking and priming
Docking and priming of acetylcholine loaded transport vesicle occurs once the synaptic vesicle has moved from the cytoplasm to a region apposed to the plasma membrane. The details of the docking and priming reaction have been worked out using synaptic vesicles loaded with glutamate and similar reactions may occur during the transport cycle of acetylcholine. The vesicle is held in close apposition to the plasma membrane by several proteins that bridge the synaptic vesicle to the plasma membrane. Some of these proteins are in the plasma membrane while others are in the synaptic vesicle. Vesicle fusion is preceded by a priming event where molecular interactions between the docked vesicle and the plasma membrane undergo changes. The molecules in the docking and the priming process are known, however, the exact sequence and the precise molecular changes involved in docking and priming are not well dissected. In this reaction the process of docking and priming has been condensed. It is known that Munc18 along with its interactors is critical for membrane docking and fusion events while Munc 13 along with its interacting proteins is central to priming. Munc 13 could act as a positive regulator for the priming recation. Finally the primed fusion complex is clamped in the pre-fusion form by a Complexin. Complexins are Ca2+ independent cytosolic proteins that bind to partly or fully assembled SNARE complexes. Complexins play both a positive and a negative role in the release process.
CPLX1 [cytosol] + STX1A [plasma membrane] + SNAP25 {S-palmitoyl-L-cysteine at 85, S-palmitoyl-L-cysteine at 88, S-palmitoyl-L-cysteine at 90, S-palmitoyl-L-cysteine at 92} [plasma membrane] + RIMS1:UNC13B:BZRAP1:Alpha-liprin [plasma membrane] + Acetylcholine Loaded Synaptic Vesicle [cytosol] + STXBP1-1 [cytosol] -> Docked acetylcholine loaded Synaptic Vesicle [plasma membrane]
Catalyst: Acetylcholine Loaded Synaptic Vesicle [cytosol], SNARE binding
Where:
  RIMS1:UNC13B:BZRAP1:Alpha-liprin = complex of Alpha-liprins, RIMS1, UNC13B, BZRAP1 (TSPOAP1)
  Alpha-liprins = any of PPFIA1, PPFIA2, PPFIA3, PPFIA4
  Docked acetylcholine loaded Synaptic Vesicle = complex of CPLX1, STX1A, SNAP25 {S-palmitoyl-L-cysteine at 85, S-palmitoyl-L-cysteine at 88, S-palmitoyl-L-cysteine at 90, S-palmitoyl-L-cysteine at 92}, RIMS1:UNC13B:BZRAP1:Alpha-liprin, Acetylcholine Loaded Synaptic Vesicle, STXBP1-1
Evidence (PubMed): 10440375, 17989281, 9701566, 15935055, 17301226
Follows, from another pathway: L-Glutamate loading of synaptic vesicle (in Glutamate Neurotransmitter Release Cycle)
Next: step 6

Reaction 6: Release of acetylcholine at the synapse
Once vesicles are docked, primed and ready to be released fusion of the synaptic vesicle with the plasma membrane can be triggered by an influx of Ca2+ through the voltage gated Ca2+ channels (N, P/Q, R, and L type). Ca2+ influx initiates a cascade of events in which the Ca2+ sensing protein, synaptotagmin-1 (sty-1) is central. Sty-1 promotes the membrane fusion between the synaptic vesicle and the plasma membrane by Ca2+ dependant induction of membrane curvature. Synaptotagmin competes with SNARE complex binding in a Ca2+ dependent manner thereby displacing complexin-1 and causing membrane curvature and fusion of the synaptic vesicle with the plasma membrane. The fusion is characterized by the formation of a trans SNARE complex in which SNAP 25, syntaxin and synaptobrevin along with synaptotagmin, and Rab3a either become a part of the plasma membrane or membrane delimited in the vesicular membrane. Vesicle fusion ultimately results in the release of the acetylcholine into the synaptic cleft.
Docked acetylcholine loaded Synaptic Vesicle [plasma membrane] -> SYT1 [plasma membrane] + SNARE complex [plasma membrane] + AcCho [extracellular region] + SLC18A3 [plasma membrane] + CPLX1 [cytosol] + Rab3A [plasma membrane] + RIMS1:UNC13B:BZRAP1:Alpha-liprin [plasma membrane] + STXBP1-1 [cytosol]
Catalyst: Docked acetylcholine loaded Synaptic Vesicle [plasma membrane], SNARE binding
Where:
  SNARE complex = complex of VAMP2, STX1A, SNAP25 {S-palmitoyl-L-cysteine at 85, S-palmitoyl-L-cysteine at 88, S-palmitoyl-L-cysteine at 90, S-palmitoyl-L-cysteine at 92}
Evidence (PubMed): 17478680, 12519779, 16990140, 17891149
Follows, from another pathway: Ca2+ influx through voltage gated Ca2+ channels (in Presynaptic depolarization and calcium channel opening)

Participating genes (17): CHAT, CPLX1, PPFIA1, PPFIA2, PPFIA3, PPFIA4, RAB3A, RIMS1, SLC18A3, SLC5A7, SNAP25, STX1A, STXBP1, SYT1, TSPOAP1, UNC13B, VAMP2